WDTC1: pathway-derived functional interactions
Reactome functional interaction network. Organism: Homo sapiens.

WDTC1 is acted on by [catalysis] COPS2, COPS3, COPS4, COPS5, COPS6, COPS7A, COPS7B, COPS8, GPS1.
WDTC1 is acted on by [expression control] EP300, HDAC2, HEY1, MAFK, RXRA, SP1, TCF7L2.
WDTC1 is functionally linked, without direction, to [same complex, shared input] CAND1, CCDC22, COMMD1, NEDD8, UBE2M.
WDTC1 is functionally linked, without direction, to [same complex] CUL4A, CUL4B, DDB1, RBX1.